EC 2.7.1.231: 3-oxoisoapionate kinase

Reaction catalysed:
- 3-oxoisoapionate + ATP = 3-oxoisoapionate 4-phosphate + ADP + H(+)
Comments:
- The enzyme, characterized from several bacterial species, participates in the degradation of D-apionate.
- Stereospecificity of the product, 3-oxoisoapionate 4-phosphate, has not been determined.
Class: Transferases (EC 2.-.-.-) > Transferring phosphorus-containing groups (EC 2.7.-.-) > Phosphotransferases with an alcohol group as acceptor (EC 2.7.1.-)
Rhea reactions: 3-oxoisoapionate + ATP = 3-oxoisoapionate 4-phosphate + ADP + H(+) (RHEA:57068)
Pathways recorded on its proteins:
- Carbohydrate metabolism (1)

Swiss-Prot proteins (1 in 1 organisms):
- Paraburkholderia graminis (strain ATCC 700544 / DSM 17151 / LMG 18924 / NCIMB 13744 / C4D1M): oiaK (B1G889)
